PTP4A2 (Homo sapiens): relations recorded in Comparative Toxicogenomics Database
Gene-to-gene relations here were derived automatically, often by joining two papers through a shared chemical. They need not mean that one gene acts on the other.

PTP4A2 has its expression controlled by FGF2 [PMID 37664457].
PTP4A2 is affected by 2-methylcholine [PMID 21179406]; aflatoxin B1 [PMID 27153756, 30157460]; all-trans-retinoic acid [PMID 33167477]; benzo[a]pyrene [PMID 20498004, 22228805, 26238291, 27901495, 30157460]; benzo[a]pyrene diol epoxide I [PMID 20018196]; bisphenol A [PMID 25181051, 36232920]; cisplatin [PMID 21858171]; cobalt dichloride [PMID 19320972]; copper(II) sulfate [PMID 19549813]; crocidolite asbestos [PMID 29523930]; cyclosporin A [PMID 20106945, 25562108]; doxorubicin [PMID 19277126, 29803840]; ethyl methanesulfonate [PMID 23649840]; formaldehyde [PMID 23649840]; hydrogen peroxide [PMID 21179406]; ivermectin [PMID 32959892]; methyl methanesulfonate [PMID 23649840]; piroxicam [PMID 21858171]; sunitinib [PMID 31533062]; tert-butyl hydroperoxide [PMID 15336504].